2-hydroxyacetanilide
Homo sapiens, Comparative Toxicogenomics Database, MeSH C047799

2-hydroxyacetanilide results in increased expression of mRNA:
- BAX (PMID 31207345)

2-hydroxyacetanilide results in increased expression of protein:
- BAX (PMID 31207345)

2-hydroxyacetanilide results in decreased expression of mRNA:
- BCL2 (PMID 31207345)

2-hydroxyacetanilide results in decreased expression of protein:
- BCL2 (PMID 31207345)

Effects on cell and tissue processes:
- 2-hydroxyacetanilide results in increased apoptotic process, in MCF-7 Cells (PMID 31207345)
- 2-hydroxyacetanilide results in decreased cellular metabolic process, in MCF-7 Cells (PMID 31207345)
- [2-hydroxyacetanilide results in increased negative regulation of mitotic cell cycle] which results in increased G0 to G1 transition, in MCF-7 Cells (PMID 31207345)
- [2-hydroxyacetanilide results in increased negative regulation of mitotic cell cycle] which results in decreased mitotic S phase, in MCF-7 Cells (PMID 31207345)
- 2-hydroxyacetanilide results in increased negative regulation of mitotic cell cycle, in MCF-7 Cells (PMID 31207345)
- 2-hydroxyacetanilide results in decreased wound healing, spreading of cells, in MCF-7 Cells (PMID 31207345)
